Pathway figure: RhoA/ROCK signaling pathway and its regulation of mucosal barrier components
Paper: Research progress on regulatory mechanisms of mucosal barriers and their applications in allergic diseases. Yipeng Zhang, et al. Front Immunol. 2026 Jan 27;17(NA). PMC12886358, F3
Possible Homo sapiens genes, matched automatically to the figure's text: RHOA, MARCKS, CDH1

Caption: RhoA/ROCK signaling pathway and its regulation of mucosal barrier components.This diagram shows RhoA-GTP–mediated activation of ROCK and its key downstream effectors. ROCK phosphorylates MLC and cooperates with MLCK to drive actin–myosin contraction and cytoskeletal remodeling. It further acts through LIMK–Cofilin to regulate F-actin dynamics, and through MARCKS to promote MUC5AC-containing granule transport. ROCK also modulates MMPs and ECM components (type IV collagen, laminin), integrating with MAPK signaling at the MLCK node to coordinate mechanical tension, secretion and basement-membrane remodeling.Key regulatory points(1) Epithelial cells: RhoA/ROCK regulates cell morphology, contractility and migration via actin–myosin and LIMK–Cofilin pathways, participating in epithelial repair and restitution.(2) TJs: Through MLC phosphorylation and actin rearrangement, RhoA/ROCK controls the localization and expression of ZO-1, Claudins and Occludin; under inflammatory conditions, excessive activation leads to tight-junction reduction or relocalization and increased permeability.(3) Mucus layer: The ROCK–MARCKS axis promotes mucin granule transport and secretion (especially MUC5AC in airway epithelium), thereby affecting mucus-layer thickness and defensive capacity.(4) Basement membrane/ECM: ROCK regulates the secretion and reconstruction of ECM components (type IV collagen, laminin) and, when overactivated, induces MMPs (such as MMP-9), resulting in enhanced basement-membrane degradation and barrier weakening.Symbol legend: ‘→’ indicates activation/promotion; ‘┤’ indicates inhibition/negative feedback; ‘↔’ indicates synergy; ‘‘ indicates subordination
